WIBG: innate immunity interactions
Curated in InnateDB. Organism: Homo sapiens.

APP physically associates with WIBG (physical association). protein array, PMID 21832049